Reaction: Phosphate + 5-Fluorodeoxyuridine <-> 2-Deoxy-D-ribose 1-phosphate + 5-FU (SABIO-RK)

Homo sapiens: uridine phosphorylase (EC 2.4.2.3), UPP2 (O95045). Source: Differences in activities and substrate specificity of human and murine pyrimidine nucleoside phosphorylases: implications for chemotherapy with 5-fluoropyrimidines (PMID 8339277).
  - 5-Fluorodeoxyuridine + Phosphate => 5-FU + 2-Deoxy-D-ribose 1-phosphate; tissue liver; rate law Michaelis-Menten; pH 8, 37 °C; Vmax/Km(5-Fluorodeoxyuridine) 3.5e-07 l g^-1 s^-1, Km(5-Fluorodeoxyuridine) 0.000392 ± 4.9e-05 M, concentration(5-Fluorodeoxyuridine) 1e-05 to 0.001 M, Vmax 1.185e-10 ± 6.833e-12 mol s^-1 g^-1
Homo sapiens: uridine phosphorylase (EC 2.4.2.3), UPP1 (Q16831). Source: Differences in activities and substrate specificity of human and murine pyrimidine nucleoside phosphorylases: implications for chemotherapy with 5-fluoropyrimidines (PMID 8339277).
  - Phosphate + 5-Fluorodeoxyuridine => 2-Deoxy-D-ribose 1-phosphate + 5-FU; tissue placenta; rate law Michaelis-Menten; pH 8, 37 °C; Vmax/Km(5-Fluorodeoxyuridine) 4.833e-07 l g^-1 s^-1, concentration(5-Fluorodeoxyuridine) 3e-05 to 0.001 M, Vmax 1.9e-10 ± 1.083e-11 mol s^-1 g^-1, Km(5-Fluorodeoxyuridine) 0.000409 ± 4.7e-05 M
Homo sapiens: thymidine phosphorylase (EC 2.4.2.4), TYMP (P19971). Source: Differences in activities and substrate specificity of human and murine pyrimidine nucleoside phosphorylases: implications for chemotherapy with 5-fluoropyrimidines (PMID 8339277).
  - Phosphate + 5-Fluorodeoxyuridine => 5-FU + 2-Deoxy-D-ribose 1-phosphate; tissue liver; rate law Michaelis-Menten; pH 8, 37 °C; Vmax/Km(5-Fluorodeoxyuridine) 0.0001167 l g^-1 s^-1, Vmax 3.803e-08 ± 1.333e-09 mol s^-1 g^-1, Km(5-Fluorodeoxyuridine) 0.000325 ± 2.7e-05 M, concentration(5-Fluorodeoxyuridine) 3e-05 to 0.001 M
  - 5-Fluorodeoxyuridine + Phosphate => 2-Deoxy-D-ribose 1-phosphate + 5-FU; tissue placenta; rate law Michaelis-Menten; pH 8, 37 °C; Km(5-Fluorodeoxyuridine) 0.000433 ± 6.3e-05 M, concentration(5-Fluorodeoxyuridine) 6e-05 to 0.001 M, Vmax 2.883e-09 ± 2.6e-10 mol s^-1 g^-1, Vmax/Km(5-Fluorodeoxyuridine) 6.1e-06 l g^-1 s^-1
Mus musculus: uridine phosphorylase (EC 2.4.2.3), Upp2 (Q8CGR7). Source: Differences in activities and substrate specificity of human and murine pyrimidine nucleoside phosphorylases: implications for chemotherapy with 5-fluoropyrimidines (PMID 8339277).
  - Phosphate + 5-Fluorodeoxyuridine => 2-Deoxy-D-ribose 1-phosphate + 5-FU; tissue liver; rate law Michaelis-Menten; pH 8, 37 °C; concentration(5-Fluorodeoxyuridine) 1e-05 to 0.003 M, Km(5-Fluorodeoxyuridine) 0.000509 ± 6e-05 M, Vmax/Km(5-Fluorodeoxyuridine) 5.333e-07 l g^-1 s^-1, Vmax 2.75e-10 ± 1.517e-11 mol s^-1 g^-1
Mus musculus: thymidine phosphorylase (EC 2.4.2.4), Tymp (Q99N42). Source: Differences in activities and substrate specificity of human and murine pyrimidine nucleoside phosphorylases: implications for chemotherapy with 5-fluoropyrimidines (PMID 8339277).
  - Phosphate + 5-Fluorodeoxyuridine => 5-FU + 2-Deoxy-D-ribose 1-phosphate; tissue liver; rate law Michaelis-Menten; pH 8, 37 °C; Vmax 2.117e-09 ± 1.027e-10 mol s^-1 g^-1, Km(5-Fluorodeoxyuridine) 0.000757 ± 6.4e-05 M, Vmax/Km(5-Fluorodeoxyuridine) 2.667e-06 l g^-1 s^-1, concentration(5-Fluorodeoxyuridine) 1e-05 to 0.001 M